Sphingolipid Metabolism in Saccharomyces cerevisiae S288C
Subsystem of iMM904, a genome-scale metabolic model of Saccharomyces cerevisiae S288C. It holds 63 reactions and 21 genes.

reaction | equation | compartment | EC | gene rule | PMID
Sphingoid base phosphate phosphatase  sphinganine 1 phosphatase   endoplasmic reticulum | H2O + Sphinganine 1 phosphate → Phosphate + Sphinganine | endoplasmic reticulum | 3.1.3.4, 3.1.3.- | LCB3 or YSR3 | -
Ceramide 1 synthase  24C   endoplasmic reticular | Sphinganine + Tetracosanoyl CoA n C240CoA → Ceramide 1 Sphinganinen C240 + Coenzyme A + H+ | endoplasmic reticulum | - | LAG1 or LAC1 or YDC1 | -
Alkaline ceramidase  ceramide 1   endoplasmic reticulum | Ceramide 1 Sphinganinen C240 + Coenzyme A + H+ → Sphinganine + Tetracosanoyl CoA n C240CoA | endoplasmic reticulum | - | YDC1 | -
Ceramide 1 synthase  26C   endoplasmic reticular | Hexacosanoyl CoA n C260CoA + Sphinganine → Ceramide 1 Sphinganinen C260 + Coenzyme A + H+ | endoplasmic reticulum | - | LAG1 or LAC1 or YDC1 | -
Alkaline ceramidase  ceramide 1   endoplasmic reticulum | Ceramide 1 Sphinganinen C260 + Coenzyme A + H+ → Hexacosanoyl CoA n C260CoA + Sphinganine | endoplasmic reticulum | - | YDC1 | -
Ceramide 2 synthase  26C   endoplasmic reticular | Hexacosanoyl CoA n C260CoA + Phytosphingosine → Ceramide 2 Phytosphingosinen C260 + Coenzyme A + H+ | endoplasmic reticulum | - | LAG1 or LAC1 or YPC1 | -
Alkaline ceramidase  ceramide 2   endoplasmic reticulum | Ceramide 2 Phytosphingosinen C260 + Coenzyme A + H+ → Hexacosanoyl CoA n C260CoA + Phytosphingosine | endoplasmic reticulum | - | YDC1 or YPC1 | -
Ceramide 2 synthase  24C   endoplasmic reticular | Phytosphingosine + Tetracosanoyl CoA n C240CoA → Ceramide 2 Phytosphingosinen C240 + Coenzyme A + H+ | endoplasmic reticulum | - | LAG1 or LAC1 or YPC1 | -
Alkaline ceramidase  ceramide 2   endoplasmic reticulum | Ceramide 2 Phytosphingosinen C240 + Coenzyme A + H+ → Phytosphingosine + Tetracosanoyl CoA n C240CoA | endoplasmic reticulum | - | YDC1 or YPC1 | -
Sphingoid base phosphate phosphatase  phytosphingosine 1 phosphate   endoplasmic reticulum | H2O + Phytosphingosine 1 phosphate → Phosphate + Phytosphingosine | endoplasmic reticulum | 3.1.3 | LCB3 or YSR3 | -
Serine C palmitoyltransferase | H+ + Palmitoyl-CoA (n-C16:0CoA) + L-Serine → 3 Dehydrosphinganine + CO2 + Coenzyme A | cytosol | 2.3.1.50 | (LCB2 and LCB1) and TSC3 | -
3 Dehydrosphinganine reductase | 3 Dehydrosphinganine + H+ + Nicotinamide adenine dinucleotide phosphate - reduced → Nicotinamide adenine dinucleotide phosphate + Sphinganine | cytosol | 1.1.1.102 | TSC10 | -
Ceramide 1 synthase  24C | Sphinganine + Tetracosanoyl CoA n C240CoA → Ceramide 1 Sphinganinen C240 + Coenzyme A + H+ | cytosol | - | LAC1 or LAG1 | -
Ceramide 1 hydroxylase  24C | Ceramide 1 Sphinganinen C240 + H+ + Nicotinamide adenine dinucleotide phosphate - reduced + O2 → Ceramide 2 Phytosphingosinen C240 + H2O + Nicotinamide adenine dinucleotide phosphate | cytosol | - | SUR2 | -
Ceramide 3 synthase  24C | Ceramide 2 Phytosphingosinen C240 + H+ + Nicotinamide adenine dinucleotide phosphate - reduced + O2 → Ceramide 3 Phytosphingosinen C240OH + H2O + Nicotinamide adenine dinucleotide phosphate | cytosol | - | SCS7 | -
Inositol phosphorylceramide synthase  ceramide 3  24C   yeast specific | Ceramide 3 Phytosphingosinen C240OH + 0.01 Phosphatidyl 1D myo inositol yeast specific → 0.01 1 2 Diacylglycerol yeast specific + 0.01 Inositol phosphorylceramide ceramide 3 24C yeast specific | cytosol | - | AUR1 | -
Inositol phosphorylceramide  ceramide 3  24C  phospholipase C | H2O + 0.01 Inositol phosphorylceramide ceramide 3 24C yeast specific → Ceramide 3 Phytosphingosinen C240OH + H+ + 1D-myo-Inositol 1-phosphate | cytosol | - | ISC1 | -
Mannose inositol phosphorylceramide synthase  ceramide 3  24C   yeast specific | GDP-D-mannose + 0.01 Inositol phosphorylceramide ceramide 3 24C yeast specific → GDP + H+ + 0.01 Mannose inositol phosphorylceramide ceramide 3 24C yeast specific | cytosol | - | (CSG2 and SUR1) or (CSG2 and CSH1) | -
Mannose  inositol P 2 ceramide synthase  ceramide 3  24C   yeast specific | 0.01 Mannose inositol phosphorylceramide ceramide 3 24C yeast specific + 0.01 Phosphatidyl 1D myo inositol yeast specific → 0.01 1 2 Diacylglycerol yeast specific + 0.01 Mannose inositol P 2 ceramide ceramide 3 24C yeast specific | cytosol | - | IPT1 | -
Mannose  inositol P 2 ceramide  ceramide 3  24C  phospholipase C | H2O + 0.01 Mannose inositol P 2 ceramide ceramide 3 24C yeast specific → Ceramide 3 Phytosphingosinen C240OH + H+ + Mannose inositol P 2 | cytosol | - | ISC1 | -
Mannose inositol phosphorylceramide  ceramide 3  24C  phospholipase C | H2O + 0.01 Mannose inositol phosphorylceramide ceramide 3 24C yeast specific → Ceramide 3 Phytosphingosinen C240OH + H+ + Mannose 1D myo Inositol 1 phosphate | cytosol | - | ISC1 | -
Inositol phosphorylceramide synthase  ceramide 2  24C   yeast specific | Ceramide 2 Phytosphingosinen C240 + 0.01 Phosphatidyl 1D myo inositol yeast specific → 0.01 1 2 Diacylglycerol yeast specific + 0.01 Inositol phosphorylceramide ceramide 2 24C yeast specific | cytosol | - | AUR1 | -
Inositol phosphorylceramide  ceramide 2  24C  phospholipase C | H2O + 0.01 Inositol phosphorylceramide ceramide 2 24C yeast specific → Ceramide 2 Phytosphingosinen C240 + H+ + 1D-myo-Inositol 1-phosphate | cytosol | - | ISC1 | -
Mannose inositol phosphorylceramide synthase  ceramide 2  24C   yeast specific | GDP-D-mannose + 0.01 Inositol phosphorylceramide ceramide 2 24C yeast specific → GDP + H+ + 0.01 Mannose inositol phosphorylceramide ceramide 2 24C yeast specific | cytosol | - | (CSG2 and SUR1) or (CSG2 and CSH1) | -
Mannose  inositol P 2 ceramide synthase  ceramide 2  26C   yeast specific | 0.01 Mannose inositol phosphorylceramide ceramide 2 24C yeast specific + 0.01 Phosphatidyl 1D myo inositol yeast specific → 0.01 1 2 Diacylglycerol yeast specific + 0.01 Mannose inositol P 2 ceramide ceramide 2 24C yeast specific | cytosol | - | IPT1 | -
Mannose  inositol P 2 ceramide  ceramide 2  24C  phospholipase C | H2O + 0.01 Mannose inositol P 2 ceramide ceramide 2 24C yeast specific → Ceramide 2 Phytosphingosinen C240 + H+ + Mannose inositol P 2 | cytosol | - | ISC1 | -
Mannose inositol phosphorylceramide  ceramide 2  24C  phospholipase C | H2O + 0.01 Mannose inositol phosphorylceramide ceramide 2 24C yeast specific → Ceramide 2 Phytosphingosinen C240 + H+ + Mannose 1D myo Inositol 1 phosphate | cytosol | - | ISC1 | -
Ceramide 1 hydroxylase  24C | Ceramide 1 Sphinganinen C240 + H+ + Nicotinamide adenine dinucleotide phosphate - reduced + O2 → Ceramide 2 Phytosphingosinen C240 + H2O + Nicotinamide adenine dinucleotide phosphate | cytosol | - | SCS7 | -
Inositol phosphorylceramide synthase  ceramide 1  24C   yeast specific | Ceramide 1 Sphinganinen C240 + 0.01 Phosphatidyl 1D myo inositol yeast specific → 0.01 1 2 Diacylglycerol yeast specific + 0.01 Inositol phosphorylceramide ceramide 1 24C yeast specific | cytosol | - | AUR1 | -
Inositol phosphorylceramide  ceramide 1  24C  phospholipase C | H2O + 0.01 Inositol phosphorylceramide ceramide 1 24C yeast specific → Ceramide 1 Sphinganinen C240 + H+ + 1D-myo-Inositol 1-phosphate | cytosol | - | ISC1 | -
Mannose inositiol phophorylceramide synthase  ceramide 1  24C   yeast specific | GDP-D-mannose + 0.01 Inositol phosphorylceramide ceramide 1 24C yeast specific → GDP + H+ + 0.01 Mannose inositol phosphorylceramide ceramide 1 24C yeast specific | cytosol | - | (CSG2 and SUR1) or (CSG2 and CSH1) | -
Mannose  inositol P 2 ceramide synthase  ceramide 1  24C   yeast specific | 0.01 Mannose inositol phosphorylceramide ceramide 1 24C yeast specific + 0.01 Phosphatidyl 1D myo inositol yeast specific → 0.01 1 2 Diacylglycerol yeast specific + 0.01 Mannose inositol P 2 ceramide ceramide 1 24C yeast specific | cytosol | - | IPT1 | -
Mannose  inositol P 2 ceramide  ceramide 1  24C  phospholipase C | H2O + 0.01 Mannose inositol P 2 ceramide ceramide 1 24C yeast specific → Ceramide 1 Sphinganinen C240 + H+ + Mannose inositol P 2 | cytosol | - | ISC1 | -
Mannose inositol phosphorylceramide  ceramide 1  24C  phospholipase C | H2O + 0.01 Mannose inositol phosphorylceramide ceramide 1 24C yeast specific → Ceramide 1 Sphinganinen C240 + H+ + Mannose 1D myo Inositol 1 phosphate | cytosol | - | ISC1 | -
Ceramide 1 synthase  26C | Hexacosanoyl CoA n C260CoA + Sphinganine → Ceramide 1 Sphinganinen C260 + Coenzyme A + H+ | cytosol | - | LAC1 or LAG1 | -
Ceramide 1 hydroxylase  26C | Ceramide 1 Sphinganinen C260 + H+ + Nicotinamide adenine dinucleotide phosphate - reduced + O2 → Ceramide 2 Phytosphingosinen C260 + H2O + Nicotinamide adenine dinucleotide phosphate | cytosol | - | SUR2 | -
Ceramide 3 synthase  26C | Ceramide 2 Phytosphingosinen C260 + H+ + Nicotinamide adenine dinucleotide phosphate - reduced + O2 → Ceramide 3 Phytosphingosinen C260OH + H2O + Nicotinamide adenine dinucleotide phosphate | cytosol | - | SCS7 | -
Inositol phosphorylceramide synthase  ceramide 3  26C   yeast specific | Ceramide 3 Phytosphingosinen C260OH + 0.01 Phosphatidyl 1D myo inositol yeast specific → 0.01 1 2 Diacylglycerol yeast specific + 0.01 Inositol phosphorylceramide ceramide 3 26C yeast specific | cytosol | - | AUR1 | -
Inositol phosphorylceramide  ceramide 3  26C  phospholipase C | H2O + 0.01 Inositol phosphorylceramide ceramide 3 26C yeast specific → Ceramide 3 Phytosphingosinen C260OH + H+ + 1D-myo-Inositol 1-phosphate | cytosol | - | ISC1 | -
Mannose inositol phosphorylceramide synthase  ceramide 3  26C   yeast specific | GDP-D-mannose + 0.01 Inositol phosphorylceramide ceramide 3 26C yeast specific → GDP + H+ + 0.01 Mannose inositol phosphorylceramide ceramide 3 26C | cytosol | - | (CSG2 and SUR1) or (CSG2 and CSH1) | -
Mannose inositol phosphorylceramide  ceramide 3  26C  phospholipase C | H2O + 0.01 Mannose inositol phosphorylceramide ceramide 3 26C → Ceramide 3 Phytosphingosinen C260OH + H+ + Mannose 1D myo Inositol 1 phosphate | cytosol | - | ISC1 | -
Mannose  inositol P 2 ceramide synthase  ceramide 3  26C   yeast specific | 0.01 Mannose inositol phosphorylceramide ceramide 3 26C + 0.01 Phosphatidyl 1D myo inositol yeast specific → 0.01 1 2 Diacylglycerol yeast specific + 0.01 Mannose inositol P 2 ceramide ceramide 3 26C yeast specific | cytosol | - | IPT1 | -
Mannose  inositol P 2 ceramide  ceramide 3  26C  phospholipase C | H2O + 0.01 Mannose inositol P 2 ceramide ceramide 3 26C yeast specific → Ceramide 3 Phytosphingosinen C260OH + H+ + Mannose inositol P 2 | cytosol | - | ISC1 | -
Inositol phosphoryceramide synthase  ceramide 2  26C   yeast specific | Ceramide 2 Phytosphingosinen C260 + 0.01 Phosphatidyl 1D myo inositol yeast specific → 0.01 1 2 Diacylglycerol yeast specific + 0.01 Inositol phosphorylceramide ceramide 2 26C yeast specific | cytosol | - | AUR1 | -
Inositol phosphorylceramide  ceramide 2  26C  phospholipase C | H2O + 0.01 Inositol phosphorylceramide ceramide 2 26C yeast specific → Ceramide 2 Phytosphingosinen C260 + H+ + 1D-myo-Inositol 1-phosphate | cytosol | - | ISC1 | -
Mannose inositol phosphorylceramide synthase  ceramide 2  26C   yeast specific | GDP-D-mannose + 0.01 Inositol phosphorylceramide ceramide 2 26C yeast specific → GDP + H+ + 0.01 Mannose inositol phosphorylceramide ceramide 2 26C yeast specific | cytosol | - | (CSG2 and SUR1) or (CSG2 and CSH1) | -
Mannose  inositol P 2 ceramide synthase  ceramide 2  24C   yeast specific | 0.01 Mannose inositol phosphorylceramide ceramide 2 26C yeast specific + 0.01 Phosphatidyl 1D myo inositol yeast specific → 0.01 1 2 Diacylglycerol yeast specific + 0.01 Mannose inositol P 2 ceramide ceramide 2 26C yeast specific | cytosol | - | IPT1 | -
Mannose  inositol P 2 ceramide  ceramide 2  26C  phospholipase C | H2O + 0.01 Mannose inositol P 2 ceramide ceramide 2 26C yeast specific → Ceramide 2 Phytosphingosinen C260 + H+ + Mannose inositol P 2 | cytosol | - | ISC1 | -
Mannose inositol phosphorylceramide  ceramide 2  26C  phospholipase C | H2O + 0.01 Mannose inositol phosphorylceramide ceramide 2 26C yeast specific → Ceramide 2 Phytosphingosinen C260 + H+ + Mannose 1D myo Inositol 1 phosphate | cytosol | - | ISC1 | -
Ceramide 1 hydroxylase  26C | Ceramide 1 Sphinganinen C260 + H+ + Nicotinamide adenine dinucleotide phosphate - reduced + O2 → Ceramide 2 Phytosphingosinen C260 + H2O + Nicotinamide adenine dinucleotide phosphate | cytosol | - | SCS7 | -
Inositol phosphorylceramide synthase  ceramide 1  26C   yeast specific | Ceramide 1 Sphinganinen C260 + 0.01 Phosphatidyl 1D myo inositol yeast specific → 0.01 1 2 Diacylglycerol yeast specific + 0.01 Inositol phosphorylceramide ceramide 1 26C yeast specific | cytosol | - | AUR1 | -
Inositol phosphorylceramide  ceramide 1  26C  phospholipase C | H2O + 0.01 Inositol phosphorylceramide ceramide 1 26C yeast specific → Ceramide 1 Sphinganinen C260 + H+ + 1D-myo-Inositol 1-phosphate | cytosol | - | ISC1 | -
Mannose inositol phosphorylceramide synthase  ceramide 1  26C   yeast specific | GDP-D-mannose + 0.01 Inositol phosphorylceramide ceramide 1 26C yeast specific → GDP + H+ + 0.01 Mannose inositol phosphorylceramide ceramide 1 26C yeast specific | cytosol | - | (CSG2 and SUR1) or (CSG2 and CSH1) | -
Mannose  inositol P 2 ceramide synthase  ceramide 1  26C   yeast specific | 0.01 Mannose inositol phosphorylceramide ceramide 1 26C yeast specific + 0.01 Phosphatidyl 1D myo inositol yeast specific → 0.01 1 2 Diacylglycerol yeast specific + 0.01 Mannose inositol P 2 ceramide ceramide 1 26C yeast specific | cytosol | - | IPT1 | -
Mannose  inositol P 2 ceramide  ceramide 1  26C  phospholipase C | H2O + 0.01 Mannose inositol P 2 ceramide ceramide 1 26C yeast specific → Ceramide 1 Sphinganinen C260 + H+ + Mannose inositol P 2 | cytosol | - | ISC1 | -
Mannose inositol phosphorylceramide  ceramide 1  26C  phospholipase C | H2O + 0.01 Mannose inositol phosphorylceramide ceramide 1 26C yeast specific → Ceramide 1 Sphinganinen C260 + H+ + Mannose 1D myo Inositol 1 phosphate | cytosol | - | ISC1 | -
Sphingolipid long chain base kinase  sphinganine | ATP + Sphinganine → ADP + H+ + Sphinganine 1 phosphate | cytosol | 2.7.1.91 | LCB5 or LCB4 | -
Sphinganine phosphate lyase | Sphinganine 1 phosphate → Ethanolamine phosphate + Hexadecanal | cytosol | 4.1.2.27 | DPL1 | -
Phytosphingosine synthesis | H+ + Nicotinamide adenine dinucleotide phosphate - reduced + O2 + Sphinganine → H2O + Nicotinamide adenine dinucleotide phosphate + Phytosphingosine | cytosol | 1.14.13.169 | SUR2 | -
Ceramide 2 synthase  24C | Phytosphingosine + Tetracosanoyl CoA n C240CoA → Ceramide 2 Phytosphingosinen C240 + Coenzyme A + H+ | cytosol | - | LAC1 or LAG1 | -
Ceramide 2 synthase  26C | Hexacosanoyl CoA n C260CoA + Phytosphingosine → Ceramide 2 Phytosphingosinen C260 + Coenzyme A + H+ | cytosol | - | LAC1 or LAG1 | -
Sphingolipid long chain base kinase  phytosphingosine | ATP + Phytosphingosine → ADP + H+ + Phytosphingosine 1 phosphate | cytosol | 2.7.1.91 | LCB4 or LCB5 | -
Phytosphingosine phosphate lyase | Phytosphingosine 1 phosphate → 2 Hydroxy hexadecanal + Ethanolamine phosphate | cytosol | 4.1.2.27 | DPL1 | -

Genes: TSC10, YDC1, YPC1, SUR2, LAC1, LAG1, SCS7, ISC1, AUR1, CSG2, SUR1, CSH1, IPT1, LCB4, LCB5, DPL1, LCB3, YSR3, LCB2, LCB1, TSC3